Pathway figure: Nutritional Aspect of Tryptophan Metabolism
Paper: Nutritional Aspect of Tryptophan Metabolism. Tsutomu Fukuwatari, et al. Int J Tryptophan Res. 2013;6(Suppl 1):3-8. PMC3729278, F1

Caption: The tryptophan-nicotinamide pathway.Notes: The pathway consists of the two parts: the first part is from tryptophan to quinolinic acid, and the second is from quinolinic acid to 2-Py and 4-Py, which includes the NAD cycle and the nicotinamide catabolism.Abbreviations: NaMN, nicotinic acid mononucleotide; NMN, nicotinamide mononucleotide; MNA, N1-methylnicotinamide; 2-Py, N1-methyl-2- pridone-5-carboxamide; 4-Py, N1-methyl-4-pridone-3-carboxamide.
